PGS1 (Homo sapiens): relations recorded in Recon X
Pathway Commons derived these pairs by rule from the database's reactions. Any PMIDs belong to those reactions, and may not test the pair.

PGS1 catalyses a step that follows the step catalysed by CDIPT [PMID 2425833, 10799718]; CDS1 [PMID 9115637, 10799718]; CFAP410 [PMID 340460, 2115809, 2923620, 3338458, 8401296, 8549872 and 6 more]; GK [PMID 9719371, 10799718]; GK2 [PMID 10799718]; GPD1 [PMID 3943520, 7772607, 10799718, 11385633, 16460752]; MARK1 [PMID 340460, 2115809, 2923620, 3338458, 8401296, 8549872 and 6 more]; PFKL [PMID 340460, 2115809, 2923620, 3338458, 8401296, 8549872 and 6 more]; PFKM [PMID 340460, 2115809, 2923620, 3338458, 8401296, 8549872 and 6 more]; PFKP [PMID 340460, 2115809, 2923620, 3338458, 8401296, 8549872 and 6 more].
PGS1 catalyses a step that precedes the step catalysed by AK5 [PMID 10215863, 10799718]; CDIPT [PMID 2425833, 10799718]; CMPK1 [PMID 10462544, 10799718, 11912132]; HMGCR [PMID 9923963, 10799718, 11306702]; NT5C3A [PMID 10799718, 11795870]; SLC35A1 [PMID 9010752, 9644260, 10799718, 12759756].
PGS1 controls consumption of CDP-diacylglycerol(2-) [PMID 10799718, 14702039]; sn-glycerol 3-phosphate(2-) [PMID 10799718, 14702039].
PGS1 controls production of cytidine 5'-monophosphate(2-) [PMID 10799718, 14702039].